GNG5: pathway-derived functional interactions
Reactome functional interaction network. Organism: Homo sapiens.

GNG5 acts on [catalysis] ADCY2, ADCY5, ADCY6, CACNA1A, CACNA1B, CACNA1E, GARNL3, KCNJ3, KCNJ5, KCNJ6, KCNJ9, RAP1GAP.
GNG5 is acted on by [catalysis] GCG, GCGR, PDC.
GNG5 is functionally linked, without direction, to [same complex, shared input] ADORA3, ADRA2B, ADRA2C, ADRB1, ADRB2, ADRB3, BDKRB1, BDKRB2, CCL18, CCL20, CCL21, CCL26, CCL27, CHRM1, CHRM2, CHRM3, CHRM4, CHRM5, CX3CL1, DRD2, DRD4, GNAI1, GNAI2, GNAI3, GNAL, GNAO1, GNAQ, GNAT1, GRM1, GRM2, GRM3, GRM4, GRM5, GRM6, GRM7, GRM8, HRH2, HTR1A, HTR1B, HTR1D, HTR1E, HTR1F, HTR4, HTR5A, HTR6, HTR7, OPRD1, OPRK1, OPRL1, OPRM1, RHO, SSTR1, SSTR2, SSTR3, SSTR4, SSTR5.
GNG5 is functionally linked, without direction, to [same complex] C5AR1, CCR1, CCR10, CCR4, CCR6, CCR7, CCR8, CXCR2, CXCR4, CXCR6, GNA11, GNA14, GNA15, GNAS, GNB1, GNB2, GNB3, GNB4.
GNG5 is inhibited by (-) [inhibition] GPSM2.